A lipid-related gene of Homo sapiens (LIPID MAPS Proteome Database).

EC Number: 3.1.2.14
Catalytic Activity: Oleoyl-[acyl-carrier-protein] + H(2)O = [acyl- carrier-protein] + oleate.
Function: In fatty acid biosynthesis chain termination and release of the free fatty acid product is achieved by hydrolysis of the thio ester by a thioesterase I, a component of the fatty acid synthetase complex. The chain length of the released fatty acid is usually C16. However, in the mammary glands of non-ruminant mammals, and in the uropygial gland of certain waterfowl there exists a second thioesterase which releases medium-chain length fatty acids (C8 to C2) (By similarity).
Similarity: Belongs to the thioesterase family.
Tissue Specificity: Isoform 2 is up-regulated in bone marrow- derived mononuclear cells of rheumatoid arthritis patients.
KEGG pathways: Fatty acid biosynthesis; Metabolic pathways
GO function: myristoyl-[acyl-carrier-protein] hydrolase activity (IEA); oleoyl-[acyl-carrier-protein] hydrolase activity (IEA); palmitoyl-[acyl-carrier-protein] hydrolase activity (IEA)
GO process: fatty acid biosynthetic process (IEA)
Domains: Alpha/Beta hydrolase fold; Thioesterase; Thioesterase type II, NRPS/PKS/S-FAS

The entry described above is OLAH, oleoyl-ACP hydrolase (Homo sapiens).